Kinetic measurements of one enzymatic reaction
Ovis aries: L-iditol 2-dehydrogenase (EC 1.1.1.14), SORD (P07846). Source: Substrate specificity of sheep liver sorbitol dehydrogenase (PMID 9461546).
  - forward direction; tissue liver; pH 9.9, 23.5 °C; kcat 7.3 s^-1, Km((R)-1,2-Pentanediol) 0.013 M, kcat/Km((R)-1,2-Pentanediol) 5.62e+05 M^-1 s^-1, concentration(NAD+) 0.001 M, concentration((R)-1,2-Pentanediol) 0.0026 to 0.065 M
  - forward direction; tissue liver; pH 7.4, 23.5 °C; concentration((R)-1,2-Pentanediol) 0.0013 to 0.055 M, kcat/Km((R)-1,2-Pentanediol) 1.15e+05 M^-1 s^-1, kcat 0.75 s^-1, concentration(NAD+) 0.001 M, Km((R)-1,2-Pentanediol) 0.0065 M

Reaction: NAD+ + (R)-1,2-Pentanediol <-> Unknown + NADH + H+ (SABIO-RK)